Kinase or kinase group: PIK3CD (phosphatidylinositol-4,5-bisphosphate 3-kinase catalytic subunit delta)
Organism: Homo sapiens
Source: Phospho.ELM

Substrates and sites (1):
- PIK3CD (phosphatidylinositol-4,5-bisphosphate 3-kinase catalytic subunit delta): S1039 TKVNWLAHNVSKDNRQ; PMID 10064595
